Regulog: MOCO_RNA_motif - Pasteurellales
Species: Pasteurellales
Database: RegPrecise 3
Biological process: Molybdopterin biosynthesis; Molybdenum homeostasis
Effector: Molybdenum
Regulator family: RF01055
Regulator type: RNA regulatory element
Genomes: Haemophilus influenzae Rd KW20 (4 genes); Mannheimia succiniciproducens MBEL55E (4 genes); Haemophilus somnus 2336 (5 genes); Haemophilus ducreyi 35000HP (5 genes); Pasteurella multocida subsp. multocida str. Pm70 (4 genes); Actinobacillus succinogenes 130Z (4 genes); Actinobacillus pleuropneumoniae serovar 7 str. AP76 (5 genes); Haemophilus parasuis SH0165 (4 genes); Aggregatibacter aphrophilus NJ8700 (4 genes)

Regulated gene orthologs, most conserved first:
- moaA (Molybdenum cofactor biosynthesis protein MoaA): 9 of 9 genomes (HI1676, MS1021, HSM_1509, HD1392, PM0625, Asuc_1677, APP7_0732, HAPS_0436, NT05HA_0848)
- moaC (Molybdenum cofactor biosynthesis protein MoaC): 9 of 9 genomes (HI1675, MS1022, HSM_1508, HD1391, PM0624, Asuc_1676, APP7_0733, HAPS_0437, NT05HA_0847)
- moaD (Molybdenum cofactor biosynthesis protein MoaD): 9 of 9 genomes (HI1674, MS1023, HSM_1507, HD1390, PM0623, Asuc_1675, APP7_0734, HAPS_0438, NT05HA_0846)
- moaE (Molybdenum cofactor biosynthesis protein MoaE): 9 of 9 genomes (HI1673, MS1024, HSM_1506, HD1389, PM0622, Asuc_1674, APP7_0735, HAPS_0439, NT05HA_0845)
- bisC (Biotin sulfoxide reductase, Mo2+ dependent): 3 of 9 genomes (HSM_1275, HD1394, APP7_0730)
